Automatic matches of the figure's words to Homo sapiens gene names (unchecked): TLR4, JAK2, TRADD, TRAF2, TRAF5, TRAF6, NLRP3, SRC, MKKS, STAT3, VIT, MMP2, MMP9

Caption: Flavonoids modulate inflammation and immunity pathways in cancer. Pro-inflammatory stimuli like TNF-α and Lipopolysaccharide (LPS) can bind to Tumor Necrosis Factor Receptor (TNFR) and TLR4 receptors, respectively, and activate the TAK1, which is mediated by TNFR-associated Death Domain (TRADD), TRAF2/5, and Receptor-Interacting Protein 1 (RIP) in response to TNF-α/TNFR signaling and Myd88 and TRAF6 in LPS-TLR4 signaling. TAK1 activates Mitogen-Activated Protein Kinases (MKKs) and I Kappa B Kinases (IKKs), leading to translocation of AP-1 and NF-κB to the nucleus. Flavonoids act mainly in inhibiting the nuclear translocation, expression, or phosphorylation of these transcription factors. The first signal for NLRP3 inflammasome activation is through NF-κB-mediated transcription of NLRP3. The second signal is mediated by Adenosine Triphosphate (ATP), Pathogen-Associated Molecular Patterns (PAMPs), Damage-Associated Molecular Patterns (DAMPs), and K+ efflux. When NLRP3 inflammasome is activated, caspase 1 cleaves pro IL-18 and pro-IL-1β in activated forms. Flavonoids act in this pathway mainly by inhibiting caspase 1 activity and reducing the NLRP3 expression. The TGR5-cAMP signaling pathway is activated by Genistein to lead to ubiquitination and degradation of NLRP3. Flavonoids also modulate the JAK2-STAT3 signaling, reducing inflammatory and EMT markers. Epi: Epigallocatechin, Kae: Kaempferol; Myr: Myricetin; Que: Quercetin; Api: Apigenin; Vit: Vitexin; Gen: Genistein; Dai: Daidzein; Lut: Luteolin; Nar: Naringenin; Tax: Taxifolin; Eri: Eriodictyol, Cya: Cyanidin. Original figure made for this review using the Biorender software.
Paper: The Hallmarks of Flavonoids in Cancer. Luis Gustavo Saboia Ponte, et al. Molecules. 2021 Apr;26(7):2029. PMC8038160, F2
Pathway figure: Flavonoids modulate inflammation and immunity pathways in cancer
